Reaction: 2,4-Dinitrophenyl-alpha-D-glucopyranoside <-> 1,5-Anhydro-D-fructose + 2,4-Dinitrophenol (SABIO-RK)
MetaNetX Reaction: MNXR133529

Gracilariopsis sp.: exo-(1->4)-alpha-D-glucan lyase (EC 4.2.2.13).
  - 2,4-Dinitrophenyl-alpha-D-glucopyranoside => 1,5-Anhydro-D-fructose + 2,4-Dinitrophenol; rate law Michaelis-Menten; pH 6, 30 °C; pKa 3.96, Km(2,4-Dinitrophenyl-alpha-D-glucopyranoside) 0.0038 M, concentration(2,4-Dinitrophenyl-alpha-D-glucopyranoside) 0.001 to 0.012 M, kcat 27 s^-1, kcat/Km(2,4-Dinitrophenyl-alpha-D-glucopyranoside) 7100 M^-1 s^-1
Gracilariopsis sp.: exo-(1->4)-alpha-D-glucan lyase (EC 4.2.2.13). Source: Detailed dissection of a new mechanism for glycoside cleavage: alpha-1,4-glucan lyase (PMID 14596624).
  - 2,4-Dinitrophenyl-alpha-D-glucopyranoside => 2,4-Dinitrophenol + 1,5-Anhydro-D-fructose; inhibited by 1-Deoxynojirimycin; rate law Competitive inhibition; pH 6, 30 °C; Ki(1-Deoxynojirimycin) 1.3e-07 ± 1e-09 M, concentration(unknown compound) 0.0098 mg/ml
  - 2,4-Dinitrophenyl-alpha-D-glucopyranoside => 1,5-Anhydro-D-fructose + 2,4-Dinitrophenol; inhibited by Acarbose; rate law Competitive inhibition; pH 6, 30 °C; concentration(unknown compound) 0.0098 mg/ml, Ki(Acarbose) 2e-08 ± 3e-10 M
  - 2,4-Dinitrophenyl-alpha-D-glucopyranoside => 2,4-Dinitrophenol + 1,5-Anhydro-D-fructose; inhibited by Hydroximinogluconolactam; rate law Inhibition; pH 6, 30 °C; Ki(Hydroximinogluconolactam) 0.0013 ± 6.4e-05 M, concentration(unknown compound) 0.0098 mg/ml
  - 2,4-Dinitrophenyl-alpha-D-glucopyranoside => 2,4-Dinitrophenol + 1,5-Anhydro-D-fructose; inhibited by 5-Fluoro-alpha-D-glucopyranosyl fluoride; rate law Competitive inhibition; pH 6, 30 °C; concentration(unknown compound) 0.0098 mg/ml, Ki(5-Fluoro-alpha-D-glucopyranosyl fluoride) 0.027 M